Organism: Mycolicibacterium gilvum (strain PYR-GCK) (Mycobacterium gilvum (strain PYR-GCK))

Sub-pathway: phenylpyruvate from prephenate
Step 1 of 1: Prephenate dehydratase, gene pheA (Mflv_1145), UniProt A4T6G3, EC 4.2.1.51
  prephenate + H(+) = 3-phenylpyruvate + CO2 + H2O [RHEA:21648]

Pathway: L-phenylalanine biosynthesis (amino-acid biosynthesis) in Mycolicibacterium gilvum (strain PYR-GCK) (Mycobacterium gilvum (strain PYR-GCK)).
